Relations of Homo sapiens NBPF20 in Comparative Toxicogenomics Database, through Pathway Commons

NBPF20 is affected by 17beta-estradiol [PMID 31614463]; Aflatoxin B2 alpha [PMID 30157460]; N(alpha)-methyl-L-tryptophan [PMID 31054353]; aristolochic acid A [PMID 33212167]; beta-naphthoflavone [PMID 32858204]; doxorubicin [PMID 29803840]; entinostat [PMID 26272509]; pesticide [PMID 27406225].